Caption: Nrf2 signaling pathway and the chemical structure of natural compounds.
Paper: The Signaling Pathways and Targets of Natural Compounds from Traditional Chinese Medicine in Treating Ischemic Stroke. Xing-Hua Li, et al. Molecules. 2022 May;27(10):3099. PMC9148018, F5
Pathway figure: Signaling Pathways and Targets of Natural Compounds from Traditional Chinese Medicine in Treating Ischemic Stroke
